nap1l4a (ZFIN:ZDB-GENE-030131-9099)
Organism: Danio rerio
Type: Gene Ontology causal activity model

Annotated activities:
- nap1l4a acts causally upstream of or within hematopoietic progenitor cell differentiation [PMID 24240475]